Reaction: H2O + 2-Aminobenzoyl-KLRESKQ-N-(2,4-dinitrophenyl)ethylenediamine <-> ESKQ-N-(2,4-dinitrophenyl)ethylenediamine + 2-Aminobenzoyl-KLR (SABIO-RK)

Homo sapiens: Serine endopeptidases (EC 3.4.21), KLK6 (Q92876). Source: Substrate specificity of human kallikrein 6: salt and glycosaminoglycan activation effects (PMID 16321973).
  H2O + 2-Aminobenzoyl-KLRESKQ-N-(2,4-dinitrophenyl)ethylenediamine => 2-Aminobenzoyl-KLR + ESKQ-N-(2,4-dinitrophenyl)ethylenediamine; recombinant; pH 7.5, 37 °C; Km(2-Aminobenzoyl-KLRESKQ-N-(2,4-dinitrophenyl)ethylenediamine) 3.8e-06 M, kcat 2.8 s^-1, concentration(2-Aminobenzoyl-KLRESKQ-N-(2,4-dinitrophenyl)ethylenediamine) 1e-07 to 1e-05 M, concentration(unknown compound) 7.5e-09 to 1.5e-08 M, kcat/Km(2-Aminobenzoyl-KLRESKQ-N-(2,4-dinitrophenyl)ethylenediamine) 7.37e+05 M^-1 s^-1
  H2O + 2-Aminobenzoyl-KLRESKQ-N-(2,4-dinitrophenyl)ethylenediamine => 2-Aminobenzoyl-KLR + ESKQ-N-(2,4-dinitrophenyl)ethylenediamine; recombinant; pH 9, 37 °C; kcat/Km(2-Aminobenzoyl-KLRESKQ-N-(2,4-dinitrophenyl)ethylenediamine) 2.1e+04 M^-1 s^-1, concentration(2-Aminobenzoyl-KLRESKQ-N-(2,4-dinitrophenyl)ethylenediamine) 1e-07 to 1e-05 M, Km(2-Aminobenzoyl-KLRESKQ-N-(2,4-dinitrophenyl)ethylenediamine) 4.7e-06 M, concentration(unknown compound) 7.5e-09 to 1.5e-08 M, kcat 0.1 s^-1